Organism: Sphingomonadales
Source: RegPrecise 3
Regulator type: Transcription factor
Regulation mode: repressor
Genomes: Erythrobacter sp. NAP1 (2 genes); Zymomonas mobilis subsp. mobilis ZM4 (7 genes); Novosphingobium aromaticivorans DSM 12444 (2 genes); Erythrobacter litoralis HTCC2594 (2 genes); Sphingopyxis alaskensis RB2256 (3 genes); Sphingomonas wittichii RW1 (2 genes); Sphingobium japonicum UT26S (4 genes)
Most common sites: ACGTTGTTACATTGTAACGTTAT, CAAATGTTATGTTGCAACATTCT, ACATTGTTATGTTATAATATTAC, TTAATGTTTTATTATAAAATAAT, GTAATGTGATATTATAACTTTTG, GATATGATATATTATATCATCTA

Regulated gene orthologs, most conserved first:
- omr (Predicted zinc-regulated TonB-dependent outer membrane transporter): 5 of 7 genomes (NAP1_14638, Saro_0754, ELI_11505, Sala_1894, SJA_C1-31170)
- PF03203 (MerC-like membrane protein): 5 of 7 genomes (ZMO0885, Saro_3289, Sala_0375, Swit_1463, SJA_C1-07260)
- tonB1 (Ferric siderophore transport system, periplasmic binding protein TonB): 3 of 7 genomes (Sala_2946, Swit_2441, SJA_C1-02890)
- tonB2 (Ferric siderophore transport system, periplasmic binding protein TonB): 2 of 7 genomes (NAP1_01425, ELI_02180)
- feoA (Ferrous iron transport protein A): 1 of 7 genomes (ZMO1540)
- feoB (Ferrous iron transport protein B): 1 of 7 genomes (ZMO1541)
- omr3 (Predicted zinc-regulated TonB-dependent outer membrane transporter): 1 of 7 genomes (ZMO1822)
- czdD (Cobalt-zinc-cadmium resistance protein CzcD): 1 of 7 genomes (ZMO0866)
- omr1 (Predicted zinc-regulated TonB-dependent outer membrane transporter): 1 of 7 genomes (ZMO0795)
- omr2 (Predicted zinc-regulated TonB-dependent outer membrane transporter): 1 of 7 genomes (ZMO0902)

Regulog: Zur - Sphingomonadales
Biological process: Zinc homeostasis
Effector: Zinc ion, (Zn2+)
Regulator family: FUR
